S100A9: innate immunity interactions
Curated in InnateDB. Organism: Homo sapiens.

- AGER physically interacts with S100A9 (physical interaction). affinity technology, PMID 23667563
- CEACAM3 interacts with S100A9 (physical association). coimmunoprecipitation, granulocyte monocyte progenitor cell, peripheral blood cell, PMID 11708798
- Complex of 3 interactors (physical association). affinity technology, PMID 23667563
- Complex of 3 interactors (physical association). anti bait coimmunoprecipitation, head and neck squamous cell carcinoma cell line, PMID 26318153
- Complex of 3 interactors (physical association). pull down, PMID 15642721
- Complex of 4 interactors (physical association). affinity technology, PMID 23667563
- Complex of 4 interactors (physical association). mass spectrometry studies of complexes, PMID 10976885; x-ray crystallography, PMID 17553524
- EGFR interacts with S100A9 (physical association). pull down, epithelial cell, carcinoma cell line, PMID 16799092; affinity chromatography technology, PMID 16799092
- RAC1 physically interacts with S100A9 (physical interaction). pull down, PMID 15642721
- RAC2 physically interacts with S100A9 (physical interaction). pull down, PMID 15642721
- S100A8 interacts with S100A9 (physical association). two hybrid, PMID 9867828; mass spectrometry studies of complexes, PMID 10976885
- S100A9 physically associates with S100A9 (physical association). x-ray crystallography, PMID 11851337
- S100A9 physically interacts with S100A8 (physical interaction). two hybrid, PMID 20936779; pull down, PMID 10571075; pull down, PMID 12553726; x-ray crystallography, PMID 23431180